Toludesvenlafaxine
KEGG drug group DG03141

Members:
  D11940  Toludesvenlafaxine (USAN/INN)
  D11941  Toludesvenlafaxine hydrochloride (USAN)
